Pathway figure: Schematic presentation of the modes of action of antibody therapy of HCC
Paper: Antibody treatment of hepatocellular carcinoma: a review of current and emerging approaches. Sherif A. El-Kafrawy, et al. Front Immunol. 2025;16(NA). PMC12226582, F1

Caption: (A) Schematic presentation of the modes of action of antibody therapy of HCC. (B) VEGF signaling inhibition pathway and the impact on the tumor microenvironment
